MNXR117592: CrtY

Reaction: a carotenoid beta-end group = a carotenoid psi-end group
Mass and charge balanced.
Compounds:
- a carotenoid beta-end group (MNXM10891; metacycM:Carotenoid-beta-end-group), C19H28, charge 0, SMILES C=C(C)/C=C/C=C(C)/C=C/C1=C(C)CCCC1(C)C
- a carotenoid psi-end group (MNXM7152; metacycM:Carotenoid-psi-end-group), C19H28, charge 0, SMILES C=C(C)/C=C/C=C(C)/C=C/C=C(\C)CCC=C(C)C
EC numbers: 5.5.1.19 (lycopene beta-cyclase)

The same reaction in each source database:
- MetaCyc RXN-12496: a carotenoid psi-end group => a carotenoid beta-end group
- ModelSEED rxn22949 (CrtY; CrtL; CrtL-b; RXN-12496.c; carotenoid beta-end group lyase (decyclizing); lycopene beta-cyclase): Carotenoid-psi-end-group = Carotenoid-beta-end-group
